Organism: Homo sapiens
Category: Drug Action

## Compounds and other labels in the diagram
Retinol; Vitamin A

Pathway: Vitamin A Drug Metabolism Action Pathway (PW144298)